# hsa-miR-6511a-3p

Organism: Homo sapiens
Source: miRTarBase
Content: experimentally tested microRNA to target interactions; genes are those of the organism named

Weak evidence from HITS-CLIP, PMID 19536157 (16):
AGO1 CASP10 CLLU1-AS1 FAM229B FRMPD3 IL12B LAIR1 MED7 PALS2 RAB31 RCAN2 SLC16A5 SLC25A42 SRF TRAF7 ZNF207

Weak evidence from HITS-CLIP, PMID 23313552 (7):
CNNM3, IER3IP1, NRIP1, PRY, PRY2, SLC35E1, SPRING1

Weak evidence from HITS-CLIP, PMID 23824327 (17):
ADAMTS13, C6, CALCOCO2, GABPB1, GFPT1, GGT7, HNRNPK, JMY, MED18, NRIP3, SLC27A4, TAB1, TIMM8A, VPS41, WDR3, ZDHHC22, ZNF324B

Weak evidence from HITS-CLIP, PMID 24906430 (2):
CRISPLD2, SNX22

Weak evidence from HITS-CLIP, PMID 27418678 (4):
- GABPB2 (GA binding protein transcription factor subunit beta 2)
- GABRA4 (gamma-aminobutyric acid type A receptor subunit alpha4)
- JAKMIP2 (janus kinase and microtubule interacting protein 2)
- SNAP47 (synaptosome associated protein 47)

Weak evidence from PAR-CLIP, HITS-CLIP, PMID 21572407 (1):
MGAT5

Weak evidence from PAR-CLIP, PMID 20371350 (4):
IL36R, ZNF525, ZNF195, ZNF780A

Weak evidence from PAR-CLIP, PMID 21572407 (2):
CEP55 RUNX1T1

Weak evidence from PAR-CLIP, PMID 22012620 (9):
ACKR5, ACTN4, DNAAF3, IPO7, MCUR1, ORMDL3, P2RY2, PGAP4, VAV3

Weak evidence from PAR-CLIP, PMID 22100165 (2):
HUNK RBBP5

Weak evidence from PAR-CLIP, PMID 22291592 (2):
ZBTB40 GATA6

Weak evidence from PAR-CLIP, PMID 23446348 (3):
ZNF781, BIRC5, ZFP69B

Weak evidence from PAR-CLIP, PMID 23592263 (3):
- CELF1 (CUGBP Elav-like family member 1)
- HSPA6 (heat shock protein family A (Hsp70) member 6)
- MAZ (MYC associated zinc finger protein)

Weak evidence from PAR-CLIP, PMID 26701625 (4):
- AJAP1 (adherens junctions associated protein 1)
- SEMA6B (semaphorin 6B)
- KMT2D (lysine methyltransferase 2D)
- ZNF669 (zinc finger protein 669)

Weak evidence from PAR-CLIP, PMID 27292025 (2):
ABCF3, MRPL51
